Organism: Homo sapiens
Source: CORUM
Cell line: HeLa cells
Purification: coimmunoprecipitation
Reference: PMID 27642082

Subunits (2):
- MICU1 (mitochondrial calcium uptake 1): Calcium uptake protein 1, mitochondrial
- UCP2 (uncoupling protein 2): Dicarboxylate carrier SLC25A8

Complex: MICU1-USP2 complex
Functions: mitochondrial calcium ion transmembrane transport
